Relations of Homo sapiens Diphosphate in Recon X, through Pathway Commons
Pathway Commons derived these pairs by rule from the database's reactions. Any PMIDs belong to those reactions, and may not test the pair.

Diphosphate is produced from NMN(-) [PMID 11027696, 11248244, 12574164]; triphosphate(5-) [PMID 14802382].
Diphosphate is used to produce ATP(4-); NMN(-); hydrogenphosphate [PMID 10542310, 15533045, 16300924]; proton [PMID 10542310, 15533045, 16300924].
Diphosphate reacts with (15Z)-tetracosenoyl-CoA [PMID 15292367]; (4Z,7Z,10Z,13Z,16Z)-docosapentaenoyl-CoA [PMID 15292367]; (4Z,7Z,10Z,13Z,16Z,19Z)-docosahexaenoyl-CoA [PMID 15292367]; (5Z,8Z,11Z,14Z,17Z)-icosapentaenoyl-CoA [PMID 15292367]; (6Z,9Z,12Z,15Z)-octadecatetraenoyl-CoA [PMID 15292367]; (6Z,9Z,12Z,15Z,18Z)-tetracosapentaenoyl-CoA [PMID 15292367]; (6Z,9Z,12Z,15Z,18Z,21Z)-tetracosahexaenoyl-CoA [PMID 15292367]; (7Z,10Z,13Z,16Z,19Z)-docosapentaenoyl-CoA [PMID 15292367]; (9Z,12Z,15Z,18Z)-tetracosatetraenoyl-CoA [PMID 15292367]; (9Z,12Z,15Z,18Z,21Z)-Tetracosaheptaenoyl-CoA [PMID 15292367]; 2'-deoxyguanosine 5'-monophosphate(2-) [PMID 15652174, 16752921, 17095758]; 3'-dephospho-CoA(2-); CMP-N-glycoloyl-beta-neuraminate(2-) [PMID 422125, 1577759, 4288894, 4803836, 9689047]; GDP-L-fucose(2-); GDP-alpha-D-mannose(2-) [PMID 8549746, 9451026, 10025667]; NAD(1-); UDP-D-galactose(2-) [PMID 1427861]; UDP-D-glucose(2-) [PMID 9119383]; acetoacetyl-CoA(4-) [PMID 12623130]; adenosine 5'-monophosphate [PMID 438652, 692402, 6173037, 6639941, 6778226, 8584017 and 12 more]; all-cis-icosa-8,11,14-trienoyl-CoA [PMID 15292367]; alpha-linolenoyl-CoA [PMID 9784915, 10479480, 15292367]; arachidonoyl-CoA(4-) [PMID 15292367]; chenodeoxycholoyl-CoA [PMID 438652, 6173037, 10749848, 10884298, 15026425]; choloyl-CoA(4-) [PMID 438652, 10749848, 10884298].
Diphosphate reacts with coenzyme A(4-) [PMID 11980911]; deamido-NAD(+) [PMID 12574164, 14516279]; deoxycholoyl-CoA(4-) [PMID 6639941]; gamma-linolenoyl-CoA(4-) [PMID 15292367]; glycolithocholate [PMID 11980911]; hexacosanoyl-CoA [PMID 15292367]; icosanoyl-CoA [PMID 15292367]; lipoyl-AMP(1-) [PMID 10103005]; nicotinate D-ribonucleotide(2-) [PMID 17604275]; orotidine 5'-phosphate(3-) [PMID 3279416, 6574608, 6893554, 9042911]; palmitoleoyl-CoA(4-) [PMID 8584017, 9784915, 10479480]; phytanoyl-CoA(4-); presqualene diphosphate(3-) [PMID 1527001, 7864626, 8509416, 11108725, 17180682]; propanoyl-AMP [PMID 1924964, 2009071, 2884217, 7341659, 10843999]; squalene [PMID 1527001, 7864626, 8509416, 10449533]; taurolithocholate [PMID 11980911]; tetracosanoyl-CoA [PMID 15292367]; trans-2-octadecenoyl-CoA [PMID 15292367].